OptFlux repository model iMH805_775: Oxidative Phosphorylation
Organism: Saccharomyces cerevisiae
34 reactions.

- 3 H+ [cytoplasm] + ADP [Golgi] + Phosphate [Golgi] ⇌ ATP [Golgi] + 2 H+ [Golgi] + H2O [Golgi]. ATP synthase, Golgi Apparatus (EC 3.6.3.14), no gene assigned.
- 3 H+ [cytoplasm] + ADP [mitochondrion] + Phosphate [mitochondrion] ⇌ ATP [mitochondrion] + 2 H+ [mitochondrion] + H2O [mitochondrion]. ATP synthase, mitochondrial (EC 3.6.3.14), no gene assigned. PMID 6223276.
- 3 H+ [cytoplasm] + ADP [vacuole] + Phosphate [vacuole] ⇌ ATP [vacuole] + 2 H+ [vacuole] + H2O [vacuole]. ATP synthase, vacuole (EC 3.6.3.14), no gene assigned. PMID 9030535.
- Formate [cytoplasm] + H+ [cytoplasm] + Ubiquinone-6 [mitochondrion] ⇌ CO2 [cytoplasm] + Ubiquinol-6 [mitochondrion]. formate  dehydrogenase, cytosolic/mitochondrial, no gene assigned. PMID 11921099.
- Reduced FMN + Fumarate ⇌ FMN + Succinate in the cytoplasm. fumarate reductase fmn (EC 1.3.1.6), no gene assigned.
- Fumarate + H2O ⇌ L-Malate in the cytoplasm. fumarase (EC 4.2.1.2), no gene assigned. PMID 11585823.
- L-Malate + Nicotinamide adenine dinucleotide ⇌ H+ + Nicotinamide adenine dinucleotide - reduced + Oxaloacetate in the cytoplasm. malate dehydrogenase (EC 1.1.1.37), no gene assigned. PMID 11914276.
- L-Malate + Nicotinamide adenine dinucleotide ⇌ H+ + Nicotinamide adenine dinucleotide - reduced + Oxaloacetate in the peroxisome. malate dehydrogenase, peroxisomal (EC 1.1.1.37), no gene assigned. PMID 9175438.
- H+ [cytoplasm] + Nicotinamide adenine dinucleotide - reduced [cytoplasm] + Ubiquinone-6 [mitochondrion] ⇌ Nicotinamide adenine dinucleotide [cytoplasm] + Ubiquinol-6 [mitochondrion]. NADH dehydrogenase, cytosolic/mitochondrial (EC 1.6.5.3), no gene assigned. PMID 9733747.
- 2.5 H+ [mitochondrion] + Nicotinamide adenine dinucleotide - reduced [mitochondrion] + Ubiquinone-6 [mitochondrion] ⇌ 1.5 H+ [cytoplasm] + Nicotinamide adenine dinucleotide [mitochondrion] + Ubiquinol-6 [mitochondrion]. NADH:ubiquinone oxidoreductase (EC 1.6.5.3), no gene assigned.
- H2O + Diphosphate ⇌ H+ + 2 Phosphate in the cytoplasm. inorganic diphosphatase (EC 3.6.1.1), no gene assigned. PMID 8224193.
- H2O + Diphosphate ⇌ H+ + 2 Phosphate in the mitochondrion. inorganic diphosphatase (EC 3.6.1.1), no gene assigned. PMID 1648084.
- Flavin adenine dinucleotide reduced + Ubiquinone-6 ⇌ Flavin adenine dinucleotide oxidized + Ubiquinol-6 in the mitochondrion. succinate dehydrogenase (ubiquinone-6), mitochondrial (EC 1.3.5.1), no gene assigned.
- 3 H+ [cytoplasm] + ADP [mitochondrion] + Phosphate [mitochondrion] ⇌ ATP [mitochondrion] + 2 H+ [mitochondrion] + H2O [mitochondrion]. ATP synthase, mitochondrial (EC 3.6.3.14), no gene assigned. PMID 6223276.
- H+ [cytoplasm] + Nicotinamide adenine dinucleotide - reduced [cytoplasm] + Ubiquinone-6 [mitochondrion] ⇌ Nicotinamide adenine dinucleotide [cytoplasm] + Ubiquinol-6 [mitochondrion]. NADH dehydrogenase, cytosolic/mitochondrial (EC 1.6.5.3), no gene assigned. PMID 9733747.
- Flavin adenine dinucleotide reduced + Ubiquinone-6 ⇌ Flavin adenine dinucleotide oxidized + Ubiquinol-6 in the mitochondrion. succinate dehydrogenase (ubiquinone-6), mitochondrial (EC 1.3.5.1), no gene assigned.
- Flavin adenine dinucleotide reduced + Ubiquinone-6 ⇌ Flavin adenine dinucleotide oxidized + Ubiquinol-6 in the mitochondrion. succinate dehydrogenase (ubiquinone-6), mitochondrial (EC 1.3.5.1), no gene assigned.
- Flavin adenine dinucleotide reduced + Ubiquinone-6 ⇌ Flavin adenine dinucleotide oxidized + Ubiquinol-6 in the mitochondrion. succinate dehydrogenase (ubiquinone-6), mitochondrial (EC 1.3.5.1), no gene assigned.
- 2 H+ + Hydrogen peroxide + 2 Ferrocytochrome c ⇌ 2 H2O + 2 Ferricytochrome c in the mitochondrion. Ferrocytochrome-c:hydrogen-peroxide oxidoreductase (EC 1.11.1.5), no gene assigned.
- 6 H+ [mitochondrion] + O2 [mitochondrion] + 4 Ferrocytochrome c [mitochondrion] ⇌ 2 H+ [cytoplasm] + 2 H2O [mitochondrion] + 4 Ferricytochrome c [mitochondrion]. Ferrocytochrome-c:oxygen oxidoreductase (EC 1.9.3.1), no gene assigned.
- 1.5 H+ [mitochondrion] + Ubiquinol-6 [mitochondrion] + 2 Ferricytochrome c [mitochondrion] ⇌ 3.5 H+ [cytoplasm] + Ubiquinone-6 [mitochondrion] + 2 Ferrocytochrome c [mitochondrion]. Ubiquinol:ferricytochrome-c oxidoreductase (EC 1.10.2.2), no gene assigned.
- 2 H+ + Hydrogen peroxide + 2 Ferrocytochrome c ⇌ 2 H2O + 2 Ferricytochrome c in the mitochondrion. Ferrocytochrome-c:hydrogen-peroxide oxidoreductase (EC 1.11.1.5), no gene assigned.
- 6 H+ [mitochondrion] + O2 [mitochondrion] + 4 Ferrocytochrome c [mitochondrion] ⇌ 2 H+ [cytoplasm] + 2 H2O [mitochondrion] + 4 Ferricytochrome c [mitochondrion]. Ferrocytochrome-c:oxygen oxidoreductase (EC 1.9.3.1), no gene assigned.
- 6 H+ [mitochondrion] + O2 [mitochondrion] + 4 Ferrocytochrome c [mitochondrion] ⇌ 2 H+ [cytoplasm] + 2 H2O [mitochondrion] + 4 Ferricytochrome c [mitochondrion]. Ferrocytochrome-c:oxygen oxidoreductase (EC 1.9.3.1), no gene assigned.
- 6 H+ [mitochondrion] + O2 [mitochondrion] + 4 Ferrocytochrome c [mitochondrion] ⇌ 2 H+ [cytoplasm] + 2 H2O [mitochondrion] + 4 Ferricytochrome c [mitochondrion]. Ferrocytochrome-c:oxygen oxidoreductase (EC 1.9.3.1), no gene assigned.
- 1.5 H+ [mitochondrion] + Ubiquinol-6 [mitochondrion] + 2 Ferricytochrome c [mitochondrion] ⇌ 3.5 H+ [cytoplasm] + Ubiquinone-6 [mitochondrion] + 2 Ferrocytochrome c [mitochondrion]. Ferrocytochrome-c:oxygen oxidoreductase (EC 1.10.2.2), no gene assigned.
- Reduced FMN + Fumarate ⇌ FMN + Succinate in the mitochondrion. fumarate reductase fmn mitochondrial, no gene assigned.
- Flavin adenine dinucleotide reduced + Fumarate ⇌ Flavin adenine dinucleotide oxidized + Succinate in the mitochondrion. fumarate reductase, no gene assigned. PMID 9587404.
- Flavin adenine dinucleotide oxidized + Succinate ⇌ Flavin adenine dinucleotide reduced + Fumarate in the mitochondrion. succinate dehydrogenase (EC 1.3.5.1), no gene assigned. PMID 9929002.
- Fumarate + H2O ⇌ L-Malate in the mitochondrion. fumarase, mitochondrial (EC 4.2.1.2), no gene assigned. PMID 9627400.
- L-Malate + Nicotinamide adenine dinucleotide ⇌ H+ + Nicotinamide adenine dinucleotide - reduced + Oxaloacetate in the mitochondrion. malate dehydrogenase, mitochondrial (EC 1.1.1.37), no gene assigned. PMID 9175438.
- Flavin adenine dinucleotide oxidized + Succinate ⇌ Flavin adenine dinucleotide reduced + Fumarate in the mitochondrion. succinate dehydrogenase (EC 1.3.5.1), no gene assigned. PMID 9929002.
- Flavin adenine dinucleotide oxidized + Succinate ⇌ Flavin adenine dinucleotide reduced + Fumarate in the mitochondrion. succinate dehydrogenase (EC 1.3.5.1), no gene assigned. PMID 9929002.
- Flavin adenine dinucleotide oxidized + Succinate ⇌ Flavin adenine dinucleotide reduced + Fumarate in the mitochondrion. succinate dehydrogenase (EC 1.3.5.1), no gene assigned. PMID 9929002.